Ighe
Organism: Mus musculus

Receptors in cell-cell communication lists:
1. Fcer1a (High affinity immunoglobulin epsilon receptor subunit alpha): listed by ConnectomeDB2025; inferred from the human pair; PMID 10917520